Organism: Plasmodium falciparum 3D7
Source: Malaria Parasite Metabolic Pathways (MPMP)

Proteins in the map:
- digalactosyldiacylglycerol synthase (EC 2.4.1.241): PF3D7_0411200 (pp-loop family protein, putative)
- dolichol-phosphate mannosyltransferase (EC 2.4.1.83): PF3D7_1141600
- GDP-L-fucose synthase (EC 1.1.1.271): PF3D7_1014000
- GDP-mannose 4,6-dehydratase (EC 4.2.1.47): PF3D7_0813800
- glucosamine-phosphate N-acetyltransferase (EC 2.3.1.4): PF3D7_0629000 (Glucosamine-6P N-acetyltransferase)
- glucose-6-phosphate isomerase (EC 5.3.1.9): PF3D7_1436000
- glutamine-fructose-6-phosphate aminotransferase (EC 2.6.1.16): PF3D7_1025100 (glutamine--fructose-6-phosphate aminotransferase [isomerizing], putative)
- hexokinase (EC 2.7.1.1): PF3D7_0624000
- mannose-1-phosphate guanyltransferase (EC 2.7.7.13): PF3D7_1420900 (mannose-1-phosphate guanyltransferase, putative)
- Mannose-6-phosphate isomerase (EC 5.3.1.8): PF3D7_0801700 (sentrin-specific protease 2, putative)
- monogalactosyldiacylglycerol synthase (EC 2.4.1.46): PF3D7_0411200 (pp-loop family protein, putative)
- peptide-O-fucosyltransferase (EC 2.4.1.221): PF3D7_0909200 (GDP-fucose protein O-fucosyltransferase 2, putative)
- phosphoacetylglucosamine mutase (EC 5.4.2.3): PF3D7_1130000 (phosphoacetylglucosamine mutase, putative)
- phosphoglucomutase (EC 5.4.2.2): PF3D7_1012500 (phosphoglucomutase, putative)
- phosphomannomutase (EC 5.4.2.8): PF3D7_1017400
- UDP-N-acetylglucosamine pyrophosphorylase (EC 2.7.7.23): PF3D7_1343600 (UDP-N-acetylglucosamine pyrophosphorylase, putative)
- UTP--glucose-1-phosphate uridylyltransferase (EC 2.7.7.9): PF3D7_0517500 (UTP--glucose-1-phosphate uridylyltransferase, putative)

This is the pathway Sugar nucleotide biosynthesis pathways

Category: Biochemistry > Carbohydrates
